ZDB-PUB-191122-1
GO-CAM causal activity model. Organism: Danio rerio.

Activities:
1. activity of tlr2 [mutant phenotype: PMID 31747871]
   is causally upstream of or within immune response [mutant phenotype: PMID 31747871]

Gene products: tlr2